Automatic matches of the figure's words to Homo sapiens gene names (unchecked): SQOR, TCEA1

Caption: Alternative models describing the organization of the mitochondrial sulfide oxidation pathway. (A) In this model, GSH is the sulfur acceptor from SQR and the product, GSSH, is utilized by either PDO or by rhodanese generating sulfite and thiosulfate, respectively. (B) In this model, sulfite is the sulfur acceptor from SQR and the product, thiosulfate, is utilized by rhodanese to generate GSSH, which is subsequently oxidized by PDO to sulfite. Sulfite is eventually oxidized to sulfate by sulfite oxidase. Q represents coenzyme Q.
Paper: Chemical Biology of H2S Signaling through Persulfidation. Milos R. Filipovic, et al. Chem Rev. 2018 Feb 14;118(3):1253-1337. PMC6029264, F8
Pathway figure: Alternative models describing the organization of the mitochondrial sulfide oxidation pathway
